Organism: Homo sapiens

Ligands in cell-cell communication lists:
1. vascular endothelial growth factor (VEGFA): listed by Kirouac 2010

Receptor: FLT1 / KDR